# hydrogen sulfide:coenzyme F420 oxidoreductase
KEGG reaction R10803

Equation
Hydrogen sulfide + 3 Coenzyme F420 + 3 H2O <=> Sulfite + 3 Reduced coenzyme F420

Compounds
* H2O (C00001, H2O)
* Sulfite (C00094, H2SO3)
* Hydrogen sulfide (C00283, H2S)
* Coenzyme F420 (C00876, C29H36N5O18P)
* Reduced coenzyme F420 (C01080, C29H38N5O18P)

Substrate-product pairs
* Sulfite / Hydrogen sulfide (RC00065)
* Coenzyme F420 / Reduced coenzyme F420 (RC02628)

Enzymes
* sulfite reductase (coenzyme F420) (EC 1.8.98.3)

Cross-references
* RHEA: 42811
